Relations of Homo sapiens HMGN2P19 in Comparative Toxicogenomics Database, through Pathway Commons

HMGN2P19 is affected by cadmium dichloride [PMID 26472689].